N-methylpyrrolidone degradation

Organisms with evidence: Alicycliphilus denitrificans, Paenarthrobacter nicotinovorans, Homo sapiens, Escherichia coli str. K-12 substr. MG1655, Solanum lycopersicum, Arabidopsis thaliana
Source: MetaCyc
The source copy stores no step order; order and directions below are inferred from shared metabolites.

Identifier: PWY-7978
Pathway class: Degradation/Utilization/Assimilation - Other
Expected taxonomic range: Bacteria

Reactions in order:
1. N-methylpyrrolidone + ATP + 2 H2O => 4-methylaminobutanoate + ADP + phosphate + H+ (EC 3.5.2.-; RXN-19382)
   enzyme: N-methylpyrrolidone amidohydrolase [Alicycliphilus denitrificans], encoded by nmpB (A0A222FYQ1) + nmpA (A0A222FYV4)
2. 4-methylaminobutanoate + H2O + oxygen => succinate semialdehyde + methylamine + hydrogen peroxide (EC 1.5.3.21; RXN-13065)
   enzyme: 4-methylaminobutanoate oxidase (methylamine-forming) [Alicycliphilus denitrificans], encoded by nmpC (A0A222FYP8); cofactors: FAD
   enzyme: 4-methylaminobutanoate oxidase [Arthrobacter nicotinovorans], encoded by mao (ORF56); cofactors: FAD
3. succinate semialdehyde + H2O + NAD+ => succinate + NADH + 2 H+ (EC 1.2.1.24; SUCCINATE-SEMIALDEHYDE-DEHYDROGENASE-RXN)
   enzyme: succinate semialdehyde dehydrogenase [Homo sapiens], encoded by ALDH5A1 (P51649); activated by glutarate semialdehyde (allosteric); inhibited by 3-hydroxybenzaldehyde, Cu2+, Zn2+, disulfiram, Cr3+, Cd2+, Hg2+, 4-hydroxybenzaldehyde; located in mitochondrion
   enzyme: succinate semialdehyde dehydrogenase (NAD+) [Escherichia coli], encoded by sad (b1525); located in cytosol
   enzyme: succinate semialdehyde dehydrogenase, gene not recorded (protein succinic semialdehyde dehydrogenase); inhibited by AMP (competitive), NADH (competitive), ATP (noncompetitive), ADP, pyridoxal 5'-phosphate, 4-hydroxybenzaldehyde
   enzyme: succinate semialdehyde dehydrogenase [Solanum lycopersicum], encoded by SSR1 (B1Q3F6)
   enzyme: succinate-semialdehyde dehydrogenase (NAD+) [Escherichia coli], encoded by puuC (b1300); located in cytosol
   enzyme: succinate semialdehyde dehydrogenase, gene not recorded (protein NAD-dependent succinate semialdehyde dehydrogenase)
   enzyme: succinate-semialdehyde dehydrogenase (NAD+) [Alicycliphilus denitrificans], encoded by nmpF (A0A222FYW4)
   enzyme: succinate semialdehyde dehydrogenase (NAD+) [Arabidopsis thaliana], encoded by SSADH1

Genes (10): nmpB, nmpA, nmpC, mao, ALDH5A1, sad, SSR1, puuC, nmpF, SSADH1
